Possible Homo sapiens genes, matched automatically to the figure's text: TFPI, CREB1, CREB3, CREB5, CREB3L1, CREB3L2, CREB3L3, CREB3L4, CREM, ATF1, ATF2, NFKB1, FOS, FOSB, JUN, JUNB, JUND, FZD4, NMUR1, LPAR3, LGR6, MRGPRX3, MRGPRX4, GPR151, OXER1, GPRC6A, MRGPRX1, VN1R17P, GPR166P, GRM1, GRM2, GRM3, GRM4, GRM5, GRM6, GRM7, GRM8, CASR, GABBR1, GABBR2, GPR156, GPR158, GPR179, GPRC5A, GPRC5B, GPRC5C, GPRC5D, IL13

Caption: Schematic illustration of the effects of colchicine on the sympathoadrenal medullar axis and postneuronal inflammatory pathways. Paraventricular nuclei (PVN) and the locus coeruleus (LC) receive dense catecholaminergic innervation originating from noradrenergic and adrenergic cell groups in the lower brain stem. Following exposure to stress, the hypothalamic-pituitary adrenal (HPA) axis and sympathoadrenal medullar axis (SAM) are activated. In the SAM axis, preganglionic sympathetic neurons secrete acetylcholine in the adrenal medulla, which stimulates the release of catecholamines, predominantly epinephrine (EPI) and, to a much lesser extent, norepinephrine (NE), into the circulation. Postganglionic sympathetic neurons also predominantly secrete NE. It is well known that sympathetic noradrenergic nerves innervate primary and secondary lymphoid organs. Circulating NE/EPI can potentiate the actions of sympathetic nerves acting at adrenergic receptors in immune organs. These stress mediators may activate the inflammasome and other inflammation pathways by binding to adrenergic receptors expressed on immune cells in a synapse-like fashion or following diffusion through the parenchyma of the innervated tissue. Colchicine (Col), at the neuronal level, inhibits catecholamine transportation through the CNS and PNS and prevents the release of EPI from the adrenal glands (neuronal effect). At the postneuronal level, Col keeps the pyrin inflammasome in an inactive form by activating RhoA. Thus, it inhibits caspase-1 activation and IL-1β release. Col inhibits the NF-kB inflammation pathway and neutrophil adhesion, extravasation, and recruitment by altering neutrophil L-selectin expression and endothelial cell E-selectin distribution. Hypothalamic-hypophyseal-adrenal axis response to stress and its mediators are not presented in this figure. GPCR, G protein-coupled receptors; CNS, Central nervous system; PNS, Peripheral nervous system. Created with BioRender.com.
Paper: A Hypothesis Regarding Neurosecretory Inhibition of Stress Mediators by Colchicine in Preventing Stress-Induced Familial Mediterranean Fever Attacks. Cengiz Korkmaz, et al. Front Immunol. 2022;13:834769. PMC8891608, F1
Pathway figure: Hypothesis Regarding Neurosecretory Inhibition of Stress Mediators by Colchicine in Preventing Stress-Induced Familial Mediterranean Fever Attacks
